BecO, Hydroxylation (MITE MITE0000221; uniprot UPI00019B338A, genpept ACO94467.1)

Cofactors: Heme
P450 monooxygenase hydroxylating polyene macrolide scaffold

Reaction 1: hydroxylation. Hydroxylation of polyene macrolide scaffold to yield BE-14106 in Streptomyces sp. DSM 21069
  CCCC=CCC1CC=CC=C(C)C=CC=CC(O)CC=C(C)C=CC=CC(=O)N1 => CCCC=CCC1CC=CC=C(C)C=CC=CC(O)C(O)C=C(C)C=CC=CC(=O)N1 (C-8 hydroxylation of polyene macrolide precursor of BE-14106)
  reaction SMARTS: [#6:1]1(-[#6:25]-[#6:26]=[#6:27]-[#6:28]-[#6:29]-[#6:30])-[#6:2]-[#6:3]=[#6:4]-[#6:6]=[#6:7](-[#6:23])-[#6:8]=[#6:9]-[#6:10]=[#6:11]-[#6:12](-[#8:21])-[#6:13]-[#6:20]=[#6:19](-[#6:22])-[#6:18]=[#6:17]-[#6:16]=[#6:15]-[#6:14](=[#8:24])-[#7:5]-1>>[#6:1]1(-[#6:25]-[#6:26]=[#6:27]-[#6:28]-[#6:29]-[#6:30])-[#6:2]-[#6:3]=[#6:4]-[#6:6]=[#6:7](-[#6:23])-[#6:8]=[#6:9]-[#6:10]=[#6:11]-[#6:12](-[#8:21])-[#6:13](-[#8])-[#6:20]=[#6:19](-[#6:22])-[#6:18]=[#6:17]-[#6:16]=[#6:15]-[#6:14](=[#8:24])-[#7:5]-1
  evidence: Inference from genomic data and chemical structure, In vitro assay, Knock-out studies; doi:10.1016/j.chembiol.2009.09.014

References: doi:10.1016/j.chembiol.2009.09.014